Organism: Escherichia coli O6:H1 (strain CFT073 / ATCC 700928 / UPEC)

Member: Uronate isomerase, gene uxaC (c3850), UniProt P0A8G4, EC 5.3.1.12
  D-glucuronate = D-fructuronate [RHEA:13049]
  aldehydo-D-galacturonate = keto-D-tagaturonate [RHEA:27702]
Member: Mannonate dehydratase, gene uxuA (c5402), UniProt P0A4R9, EC 4.2.1.8
  D-mannonate = 2-dehydro-3-deoxy-D-gluconate + H2O [RHEA:20097]
  Cofactors: Fe(2+), Mn(2+)
  Function: Catalyzes the dehydration of D-mannonate.

Pathway: pentose and glucuronate interconversion (carbohydrate metabolism) in Escherichia coli O6:H1 (strain CFT073 / ATCC 700928 / UPEC).
